prkcz (ZFIN:ZDB-GENE-070511-1)
GO-CAM causal activity model. Organism: Danio rerio.

Annotated activities:
- prkcz acts causally upstream of or within nuclear migration [genetic interaction: PMID 17881520]
- prkcz acts causally upstream of or within generation of neurons [genetic interaction: PMID 17881520]
- prkcz acts causally upstream of or within regulation of cell migration involved in sprouting angiogenesis [mutant phenotype: PMID 22936663]
- prkcz acts causally upstream of or within photoreceptor cell outer segment organization [genetic interaction: PMID 25144710]
- prkcz acts causally upstream of or within dermal bone morphogenesis [mutant phenotype: PMID 28835471]
- prkcz acts causally upstream of or within pronephric nephron tubule epithelial cell differentiation [genetic interaction: PMID 25446529]
- prkcz acts causally upstream of or within retina morphogenesis in camera-type eye [genetic interaction: PMID 17223574]